Aging-associated circadian rhythms in adipose tissue
Progress in understanding how clock genes regulate aging and associated metabolic processes. Yanhong Su, et al. Front Physiol. 2025;16(NA). PMC12500579, F3

Schematic representation of aging-associated circadian rhythms in adipose tissue. The figure illustrates the role of PPARγ acetylation in coordinating circadian metabolic rhythms: In young adipose tissue, PPARγ exhibits a robust circadian acetylation pattern (peaking at ZT0 and terminating at ZT18), maintaining appropriate stability of BMAL1 and metabolic flexibility; During ageing and obesity, this rhythmic acetylation is disrupted, leading to adipsin-mediated BMAL1 degradation and metabolic dysfunction. This pathway demonstrates how SIRT1-mediated deacetylation of PPARγ (particularly at K268/K293) promotes healthy metabolic oscillations, while constitutive acetylation (simulated by the K293Q mutation) impairs circadian clock function and adipose tissue plasticity
